Organism: Streptomycetaceae
Source: RegPrecise 3
Regulator type: Transcription factor
Regulation mode: repressor
Genomes: Streptomyces avermitilis MA-4680 (6 genes); Streptomyces scabiei 87.22 (6 genes)
Most common sites: AATTTCTGTCGGGCGACAGAAATC, AATTTCTGTCGCCCGACAGGAACT, GATTTCTGTCGCCCGACAGAAATT, AATTTCTGTCGCCCGACAGGAATT, AATTTCTGTCGCGCGACAGAAATC, GATTTCTGTCGCGCGACAGAAATT

Regulated gene orthologs, most conserved first:
- amt1 (Urea carboxylase-related aminomethyltransferase (EC 2.1.2.10)): 2 of 2 genomes (SAV_6700, SCAB_73661)
- amt2 (Urea carboxylase-related aminomethyltransferase (EC 2.1.2.10)): 2 of 2 genomes (SAV_6699, SCAB_73651)
- ucaA (Urea carboxylase (EC 6.3.4.6)): 2 of 2 genomes (SAV_6698, SCAB_73641)
- ucaB (Allophanate hydrolase (EC 3.5.1.54)): 2 of 2 genomes (SAV_6697, SCAB_73631)
- uctT (Urea carboxylase-related transporter, Amino acid permease family): 2 of 2 genomes (SAV_6709, SCAB_73751)
- amtR (Transcriptional regulator of urea utilization, TetR family): 2 of 2 genomes (SAV_6701, SCAB_73671)

Regulog: AmtR - Streptomycetaceae
Biological process: Nitrogen metabolism
Effector: GlnK-AMP, signal transduction protein
Regulator family: TetR
